Compound: Nordihydroguaiaretic acid
KEGG compound C10719
Also called: NDGA

Properties:
Formula: C18H22O4
Exact mass: 302.1518
Mol weight: 302.36

Classification:
Phytochemical compounds > Phenylpropanoids > Lignans > Lignans

Cross-references:
CAS: 500-38-9
PubChem: 12902
ChEBI: 174894 73468 7625
KNApSAcK: C00000693
NIKKAJI: J9.195B
